MIR1207 (Homo sapiens): relations recorded in Comparative Toxicogenomics Database

MIR1207 is affected by arecoline [PMID 21750350]; paracetamol [PMID 25092309].